MNXR133616: exo-(1->4)-alpha-D-glucan lyase

Reaction: 1,5-anhydro-D-fructose (MNXM1060) + H(+) (MNXM1) + 2-nitrophenol (MNXM3468) = o-Nitrophenyl-alpha-D-glucopyranoside (MNXM168732)
Mass and charge balanced.
Compounds:
- 1,5-anhydro-D-fructose (MNXM1060; chebi:16715), C6H10O5, charge 0, SMILES O=C1CO[C@H](CO)[C@@H](O)[C@@H]1O
- H(+) (MNXM1; mnx:PROTON), H, charge 1, SMILES [H+]
- 2-nitrophenol (MNXM3468; chebi:57703), C6H4NO3, charge -1, SMILES O=[N+]([O-])C1=C([O-])C=CC=C1
- o-Nitrophenyl-alpha-D-glucopyranoside (MNXM168732; sabiorkM:23097), C12H15NO8, charge 0, SMILES O=[N+]([O-])C1=CC=CC=C1O[C@H]1O[C@H](CO)[C@@H](O)[C@H](O)[C@H]1O
EC numbers: 4.2.2.13 (exo-(1->4)-alpha-D-glucan lyase)

The same reaction in each source database:
- SABIO-RK 8004: o-Nitrophenyl-alpha-D-glucopyranoside = 1,5-Anhydro-D-fructose + o-Nitrophenol
